7-hydroxywarfarin
Homo sapiens, Comparative Toxicogenomics Database, MeSH C087837

7-hydroxywarfarin results in decreased activity of protein:
- CYP2C9 (PMID 20429590)

Interactions in context:
- 10-hydroxywarfarin inhibits the reaction [[CYP2C9 protein results in increased hydroxylation of Warfarin] which results in increased chemical synthesis of 7-hydroxywarfarin] (PMID 20429590)
- 4'-hydroxywarfarin inhibits the reaction [[CYP2C9 protein results in increased hydroxylation of Warfarin] which results in increased chemical synthesis of 7-hydroxywarfarin] (PMID 20429590)
- 6-hydroxywarfarin inhibits the reaction [[CYP2C9 protein results in increased hydroxylation of Warfarin] which results in increased chemical synthesis of 7-hydroxywarfarin] (PMID 20429590)
- 7-hydroxywarfarin inhibits the reaction [[CYP2C9 protein results in increased hydroxylation of Warfarin] which results in increased chemical synthesis of 6-hydroxywarfarin] (PMID 20429590)
- 8-hydroxywarfarin inhibits the reaction [[CYP2C9 protein results in increased hydroxylation of Warfarin] which results in increased chemical synthesis of 7-hydroxywarfarin] (PMID 20429590)
- CYP2C9 gene polymorphism affects the abundance of 7-hydroxywarfarin (PMID 25986145)
- [CYP2C9 gene polymorphism affects the metabolism of Warfarin] which affects the abundance of 7-hydroxywarfarin (PMID 27539372)
- CYP2C9 protein results in increased chemical synthesis of 7-hydroxywarfarin (PMID 25986145)
- [CYP2C9 protein results in increased hydroxylation of Warfarin] which results in increased chemical synthesis of 7-hydroxywarfarin (PMID 20429590)
- [CYP2C9 protein results in increased metabolism of Warfarin] which results in increased chemical synthesis of 7-hydroxywarfarin (PMID 19408964)
- [[Ticrynafen results in decreased activity of CYP2C9 protein] which affects the metabolism of Warfarin analog] which affects the abundance of 7-hydroxywarfarin (PMID 31854189)
- 7-hydroxywarfarin binds to and results in decreased activity of UGT2B7 protein (PMID 25393417)
- [7-hydroxywarfarin binds to and results in decreased activity of UGT2B7 protein] which results in decreased glucuronidation of Zidovudine (PMID 25393417)
- 7-hydroxywarfarin inhibits the reaction [UGT2B7 protein results in increased glucuronidation of Zidovudine] (PMID 25393417)
- VKORC1 gene polymorphism affects the abundance of 7-hydroxywarfarin (PMID 25986145)

Effects on cell and tissue processes:
- [[1,3-cyclohexanedione analog results in increased negative regulation of monooxygenase activity] which results in decreased oxidation of Warfarin] which results in decreased chemical synthesis of 7-hydroxywarfarin, in Microsomes, Liver (PMID 28726718)
- [[[Acetylcysteine co-treated with N(alpha)-acetyllysine] results in increased negative regulation of monooxygenase activity] which results in decreased oxidation of Warfarin] which results in decreased chemical synthesis of 7-hydroxywarfarin, in Microsomes, Liver (PMID 28726718)
- [[Dithiothreitol results in increased negative regulation of monooxygenase activity] which results in decreased oxidation of Warfarin] which results in decreased chemical synthesis of 7-hydroxywarfarin, in Microsomes, Liver (PMID 28726718)
- [[Mercaptoethanol results in increased negative regulation of monooxygenase activity] which results in decreased oxidation of Warfarin] which results in decreased chemical synthesis of 7-hydroxywarfarin, in Microsomes, Liver (PMID 28726718)
- [[morpholine results in increased negative regulation of monooxygenase activity] which results in decreased oxidation of Warfarin] which results in decreased chemical synthesis of 7-hydroxywarfarin, in Microsomes, Liver (PMID 28726718)
- [[N-methylpiperidine results in increased negative regulation of monooxygenase activity] which results in decreased oxidation of Warfarin] which results in decreased chemical synthesis of 7-hydroxywarfarin, in Microsomes, Liver (PMID 28726718)
- [[thiocyanate results in increased negative regulation of monooxygenase activity] which results in decreased oxidation of Warfarin] which results in decreased chemical synthesis of 7-hydroxywarfarin, in Microsomes, Liver (PMID 28726718)
- [[tris(2-carboxyethyl)phosphine results in increased negative regulation of monooxygenase activity] which results in decreased oxidation of Warfarin] which results in decreased chemical synthesis of 7-hydroxywarfarin, in Microsomes, Liver (PMID 28726718)
- [[Ethylmaleimide results in increased positive regulation of monooxygenase activity] which results in increased oxidation of Warfarin] which results in increased chemical synthesis of 7-hydroxywarfarin, in Microsomes, Liver (PMID 28726718)
- [[N-methylmaleimide results in increased positive regulation of monooxygenase activity] which results in increased oxidation of Warfarin] which results in increased chemical synthesis of 7-hydroxywarfarin, in Microsomes, Liver (PMID 28726718)
- 7-hydroxywarfarin results in decreased xenobiotic glucuronidation, in Microsomes, Liver (PMID 25393417)
- [7-hydroxywarfarin results in decreased xenobiotic glucuronidation] which results in decreased glucuronidation of Zidovudine, in Microsomes, Liver (PMID 25393417)
